Class: enzyme

Ligands:
Approved drug: alpha1-proteinase inhibitor (inhibitor, inhibition; human)
Approved drug: sivelestat (inhibitor, inhibition; pIC50 7.4; human; PMID 21741848)
BAY-678 (inhibitor, inhibition, selective; pKi 7.8; human; PMID 26083237)
CHF6333 (inhibitor, inhibition; pIC50 7.7; human)
alvelestat (inhibitor, inhibition; pKi 8.0; human; PMID 21791628)
compound 10f [PMID: 24556381] (inhibitor, inhibition; pIC50 5.4; human; PMID 24556381)
compound 10l [PMID: 24556381] (inhibitor, inhibition; pIC50 6.2; human; PMID 24556381)
compound 4g [PMID: 22595175] (inhibitor, inhibition; pIC50 5.0; human; PMID 22595175)
poststatin (inhibitor, inhibition; human; PMID 8931723)

Target: elastase, neutrophil expressed
Family: S1: Chymotrypsin
Genes: human ELANE; mouse Elane; rat Elane